Pathway figure: Recent progress in targeted delivery vectors based on biomimetic nanoparticles
Paper: Recent progress in targeted delivery vectors based on biomimetic nanoparticles. Li Chen, et al. Signal Transduct Target Ther. 2021;6:225. PMC8182741, F2

Caption: Schematic mechanisms of targeted delivery based on BNPs. a BNPs loaded with drugs were injected into the organism intravenously. b The passive targeting of BNPs towards tumors through the EPR effect. As the leaky vasculature exists in tumor vessels, BNPs are allowed to pass through the pathophysiological walls rather than regular walls, leading to the accumulation of BNPs within the tumor due to the characteristic size, shape, surface charge of the nanoparticles. c Active targeting enables uptake of BNPs through the ligand-mediated pathway and stimulus-responsive pathway. Ligand-mediated targeting leverages the high expression of specific receptors on the surface of targeted cells by keeping them engaged with the targeting ligands. In the presence of intrinsic and/or extrinsic stimuli, BNPs attempt to accumulate in microenvironments of disease tissues and realize environment-responsive drug release
